Type: protein
Organism: Homo sapiens

Curated causal relations that act on it:
- acetylcholine (small molecule) up-regulates the activity of [this protein] by chemical activation.
  Evidence (PMID 31160049; Homo sapiens, HEK-293A cell; Ligand-GPCR dataset): Here we systematically quantified ligand-induced interactions between 148 GPCRs and all 11 unique G alpha subunit C-termini. For each receptor, we probed chimeric G alpha subunit activation via a transforming growth factor-alpha (TGF alpha) shedding response in HEK293 cells lacking endogenous Gq/11- and G12/13- signaling.   We defined positive coupling if any member of the subfamily scored LogRAi ≥ -1 and negative coupling if all of the members scored LogRAi < -1 (Figure 3A-B). ROC analysis gives AUC = 0.78 (Figure S4A) when considering high-confidence known coupling data and suggested a threshold of LogRAi ≥ -1.0 for defining true couplings.   The score associated to this interaction has a LogRAi ≥ -1.0.
- Hexocyclium (chemical) down-regulates the activity of [this protein] by chemical inhibition.
  Evidence (PMID 2704370; Cricetulus griseus, CHO cell): In order to investigate the pharmacological properties of the individual muscarinic receptors, we have transfected each of these genes into Chinese hamster ovary cells (CHO-K1) and have established stable cell lines expressing each receptor. In the present study we have examined the antagonist binding properties of each muscarinic receptor. Antagonists were chosen that had previously been proposed to be selective for muscarinic receptor subtypes and included pirenzepine, AF-DX 116, methoctramine, dicyclomine, hexohydrodifenidol, hexahydrosiladifenidol, hexocyclium, and silahexocyclium.
- amitriptyline (chemical) down-regulates the activity of [this protein] by chemical inhibition.
  Evidence (PMID 8100134; Cricetulus griseus): Antagonism of the five cloned human muscarinic cholinergic receptors expressed in CHO-K1 cells by antidepressants and antihistaminics. Competition between ['H]QNB and the antidepressant compounds (Table 1) showed that at the ml subtype the most potent drugs were amitriptyline > dothiepin > doxepin = nortriptyline; at the m2 receptor, amitriptyline > imipramine > nortriptyline = dothiepin; at the m3 recep- tor, amitriptyline > dothiepin > nortriptyline; at the m4 receptor, amitriptyline > dothiepin > doxepin = nortrip- tyline; and at the m5 receptor, amitriptyline > doxepin > imipramine.
- atropine (chemical) down-regulates the activity of [this protein] by chemical inhibition.
  Evidence (PMID 2704370; Cricetulus griseus, CHO cell): In order to investigate the pharmacological properties of the individual muscarinic receptors, we have transfected each of these genes into Chinese hamster ovary cells (CHO-K1) and have established stable cell lines expressing each receptor. In the present study we have examined the antagonist binding properties of each muscarinic receptor. Antagonists were chosen that had previously been proposed to be selective for muscarinic receptor subtypes and included pirenzepine, AF-DX 116, methoctramine, dicyclomine, hexohydrodifenidol, hexahydrosiladifenidol, hexocyclium, and silahexocyclium.
- dothiepin (chemical) down-regulates the activity of [this protein] by chemical inhibition.
  Evidence (PMID 8100134; Cricetulus griseus, CHO cell): Antagonism of the five cloned human muscarinic cholinergic receptors expressed in CHO-K1 cells by antidepressants and antihistaminics. Competition between ['H]QNB and the antidepressant compounds (Table 1) showed that at the ml subtype the most potent drugs were amitriptyline > dothiepin > doxepin = nortriptyline; at the m2 receptor, amitriptyline > imipramine > nortriptyline = dothiepin; at the m3 recep- tor, amitriptyline > dothiepin > nortriptyline; at the m4 receptor, amitriptyline > dothiepin > doxepin = nortrip- tyline; and at the m5 receptor, amitriptyline > doxepin > imipramine.

Regulated entity: CHRM5
Identifier: P08912
Protein name: Muscarinic acetylcholine receptor M5